Inner membrane protein YjcH (yjcH, b4068, UniProt P0AF54)

Organism: Escherichia coli K-12 MG1655
General function: plasma membrane

Gene Ontology
Function: integral component of membrane; plasma membrane